phenylalanine ammonia-lyase
EC 4.3.1.24
Class: Lyases > Carbon-nitrogen lyases > Ammonia-lyases
Systematic name: L-phenylalanine ammonia-lyase (trans-cinnamate-forming)
Also called: phenylalanine deaminase; phenylalanine ammonium-lyase; PAL; L-phenylalanine ammonia-lyase; Phe ammonia-lyase

## Reaction
L-phenylalanine = trans-cinnamate + NH3

## Reactions in KEGG
alpha-Amino acid <=> 2,3-Ene acid + Ammonia (R06132)
L-Phenylalanine <=> trans-Cinnamate + Ammonia (R00697)

## Substrates
L-phenylalanine

## Products
trans-cinnamate; NH3

## Pathways
Phenylalanine metabolism (map00360)
Phenylpropanoid biosynthesis (map00940)
Metabolic pathways (map01100)
Biosynthesis of secondary metabolites (map01110)

## Comment
This enzyme is a member of the aromatic amino acid lyase family, other members of which are EC 4.3.1.3 (histidine ammonia-lyase) and EC 4.3.1.23 (tyrosine ammonia-lyase) and EC 4.3.1.25 (phenylalanine/tyrosine ammonia-lyase). The enzyme contains the cofactor 3,5-dihydro-5-methylidene-4H-imidazol-4-one (MIO), which is common to this family [3]. This unique cofactor is formed autocatalytically by cyclization and dehydration of the three amino-acid residues alanine, serine and glycine [9]. The enzyme from some species is highly specific for phenylalanine [7,8].

## Orthologs
phenylalanine ammonia-lyase (PAL, K10775): Arabidopsis PAL1, PAL4, PAL2, PAL3

## History
EC 4.3.1.24 created 2008 (EC 4.3.1.5 created 1965, part-incorporated 2008)

## References
KOUKOL J and CONN EE. The metabolism of aromatic compounds in higher plans. IV. Purification and properties of the phenylalanine deaminase of Hordeum vulgare. J Biol Chem 236:2692-8 (1961) PMID:14458851
Young MR and Neish AC. Properties of the ammonia-lyases deaminating phenylalanine and related compounds in Triticum sestivum and Pteridium aquilinum. Phytochemistry 5:1121-1132 (1966)
Louie GV et al. Structural determinants and modulation of substrate specificity in phenylalanine-tyrosine ammonia-lyases. Chem Biol 13:1327-38 (2006) PMID:17185228
Calabrese JC et al. Crystal structure of phenylalanine ammonia lyase: multiple helix dipoles implicated in catalysis. Biochemistry 43:11403-16 (2004) PMID:15350127
Ritter H and Schulz GE. Structural basis for the entrance into the phenylpropanoid metabolism catalyzed by phenylalanine ammonia-lyase. Plant Cell 16:3426-36 (2004) PMID:15548745
Watts KT et al. Discovery of a substrate selectivity switch in tyrosine ammonia-lyase, a member of the aromatic amino acid lyase family. Chem Biol 13:1317-26 (2006) PMID:17185227
Appert C et al. Structural and catalytic properties of the four phenylalanine ammonia-lyase isoenzymes from parsley (Petroselinum crispum Nym.). Eur J Biochem 225:491-9 (1994) PMID:7925471
Cochrane FC et al. The Arabidopsis phenylalanine ammonia lyase gene family: kinetic characterization of the four PAL isoforms. Phytochemistry 65:1557-64 (2004) PMID:15276452
Schwede TF et al. Crystal structure of histidine ammonia-lyase revealing a novel polypeptide modification as the catalytic electrophile. Biochemistry 38:5355-61 (1999) PMID:10220322
